Text mining of the figure suggests these Homo sapiens genes: TNFRSF11A, TNFSF11, NFKB1, NFKB2, REL, RELA, RELB

Caption: Under normal circumstances the RANK signal peptide is cleaved as it emerges from the endoplasmic reticulum (ER) and the receptor migrates to the cell surface where it can be activated by RANKL causing NFκB activation through the classical pathway (left side of figure). Insertion mutations affecting the signal peptide of RANK result in failure of signal peptide cleavage causing the abnormal protein to accumulate in the ER with activation of NFκB through the unfolded protein response (UPR) (right side of figure).
Paper: Rare Inherited forms of Paget’s Disease and related syndromes. Stuart H Ralston, et al. Calcif Tissue Int. ;104(5):501-516. PMC6779132, F2
Pathway figure: Disease mechanisms in familial expansile osteolysis and related disorders
